MNXR187146: exodeoxyribonuclease VII

Reaction: a single-stranded oligodeoxyribonucleotide (MNXM21762) + Ribonucleoside-Monophosphates (MNXM737915) = a single stranded DNA (MNXM82158) + H2O (WATER)
Not balanced or not checked.
Compounds:
- a single-stranded oligodeoxyribonucleotide (MNXM21762; metacycM:SS-Oligodeoxyribonucleotides), C15H21O16P3*5, charge -3, SMILES [*]O[C@H]1C[C@H]([*])O[C@@H]1COP(=O)([O-])O[C@H]1C[C@H]([*])O[C@@H]1COP(=O)([O-])O[C@H]1C[C@H]([*])O[C@@H]1COP(=O)([O-])O[*]
- Ribonucleoside-Monophosphates (MNXM737915; seedM:cpd28108), C5H8O7P*, charge -2, SMILES [*][C@@H]1O[C@H](COP(=O)([O-])[O-])[C@@H](O)[C@H]1O
- a single stranded DNA (MNXM82158; metacycM:Single-Stranded-DNAs), C15H21O19P4*5, charge -4, SMILES [*]OP(=O)([O-])OC[C@H]1O[C@@H]([*])C[C@@H]1OP(=O)([O-])OC[C@H]1O[C@@H]([*])C[C@@H]1OP(=O)([O-])OC[C@H]1O[C@@H]([*])C[C@@H]1OP(=O)([O-])O[*]
- H2O (WATER; mnx:WATER), H2O, charge 0, SMILES [H]O[H]
EC numbers: 3.1.11.6 (exodeoxyribonuclease VII)

The same reaction in each source database:
- ModelSEED rxn46899: H2O + Single-Stranded-DNAs = Ribonucleoside-Monophosphates + SS-Oligodeoxyribonucleotides
